Organism: Homo sapiens

Regulation collected from pathway and interaction resources:
1. HMGB1 (High mobility group protein B1) activates [this gene product] [SIGNOR; PMID 8890171]
2. EZH2 (Histone-lysine N-methyltransferase EZH2) induces transcription of [this gene product] [IntAct; PMID 25417162]
3. MYC (Myc proto-oncogene protein) induces transcription of [this gene product] [DoRothEA-A, HTRI, HTRIdb, RegNetwork, TRED, DoRothEA confidence A; PMID 12747840]

Intercellular roles and location: intracellular

Target: HOXD3
Identifier: P31249
Protein name: Homeobox protein Hox-D3